Curated chemical-gene interactions, Comparative Toxicogenomics Database
Organism: Homo sapiens

The compound results in increased expression of protein:
- IL1A, IL6 (PMID 23041168)
- MMP9, TIMP1 (PMID 21741468)

The compound results in increased expression of mRNA:
- MMP9, TIMP1 (PMID 21741468)

The compound binds to protein:
- ESR2 (PMID 12224631)

The compound results in increased activity of protein:
- MMP9 (PMID 21741468)

Interactions in context:
- [HLA-B protein alternative form co-treated with the compound] results in decreased expression of NFKBIA protein (PMID 36423715)
- [HLA-B protein alternative form co-treated with the compound] results in increased expression of and affects the localization of HLA-B protein alternative form (PMID 36423715)
- [HLA-B protein alternative form co-treated with the compound] results in increased expression of and affects the localization of RELA protein (PMID 36423715)
- [HLA-B protein alternative form co-treated with the compound] results in increased expression of MYD88 protein (PMID 36423715)
- [HLA-B protein alternative form co-treated with the compound] results in increased expression of PSMB8 protein (PMID 36423715)
- [HLA-B protein alternative form co-treated with the compound] results in increased expression of PSMB9 protein (PMID 36423715)
- [HLA-B protein alternative form co-treated with the compound] results in increased expression of TAP1 protein (PMID 36423715)
- [HLA-B protein alternative form co-treated with the compound] results in increased expression of TLR2 protein (PMID 36423715)
- [HLA-B protein alternative form co-treated with the compound] results in increased expression of TLR4 protein (PMID 36423715)
- [HLA-B protein alternative form co-treated with the compound] results in increased secretion of IL1B protein (PMID 36423715)
- [HLA-B protein alternative form co-treated with the compound] results in increased secretion of TNF protein (PMID 36423715)
- pyrrolidine dithiocarbamic acid inhibits the reaction [[HLA-B protein alternative form co-treated with the compound] results in increased expression of and affects the localization of RELA protein] (PMID 36423715)
- pyrrolidine dithiocarbamic acid inhibits the reaction [[HLA-B protein alternative form co-treated with the compound] results in increased expression of HLA-B protein alternative form] (PMID 36423715)
- pyrrolidine dithiocarbamic acid inhibits the reaction [[HLA-B protein alternative form co-treated with the compound] results in increased expression of PSMB8 protein] (PMID 36423715)
- pyrrolidine dithiocarbamic acid inhibits the reaction [[HLA-B protein alternative form co-treated with the compound] results in increased expression of PSMB9 protein] (PMID 36423715)
- pyrrolidine dithiocarbamic acid inhibits the reaction [[HLA-B protein alternative form co-treated with the compound] results in increased expression of TAP1 protein] (PMID 36423715)
- pyrrolidine dithiocarbamic acid inhibits the reaction [[HLA-B protein alternative form co-treated with the compound] results in increased secretion of IL1B protein] (PMID 36423715)
- pyrrolidine dithiocarbamic acid inhibits the reaction [[HLA-B protein alternative form co-treated with the compound] results in increased secretion of TNF protein] (PMID 36423715)
- 3-(4-methylphenylsulfonyl)-2-propenenitrile inhibits the reaction [the compound results in increased expression of IL6 protein] (PMID 23041168)

Effects on cell and tissue processes:
- [HLA-B protein alternative form co-treated with the compound] results in decreased cellular metabolic process, in Precursor Cells, B-Lymphoid, Cell Line (PMID 36423715)
- [HLA-B protein alternative form co-treated with the compound] affects protein import into nucleus, in Precursor Cells, B-Lymphoid, Cell Line (PMID 36423715)
- [[HLA-B protein alternative form co-treated with the compound] affects protein import into nucleus] which results in increased import of RELA protein, in Precursor Cells, B-Lymphoid, Cell Line (PMID 36423715)
- pyrrolidine dithiocarbamic acid inhibits the reaction [[[HLA-B protein alternative form co-treated with the compound] affects protein import into nucleus] which results in increased import of RELA protein], in Precursor Cells, B-Lymphoid, Cell Line (PMID 36423715)

Compound: 2,2,2-trichloroethanol (MeSH C005849)
